RHEA:80523: 2,4,6-trinitrotoluene + glutathione + AH2 = S-(2,6-dinitro-4-hydroxylaminotoluyl)glutathione + A + H2O

Left side:
- 2,4,6-trinitrotoluene: CHEBI:46053; formula C7H5N3O6, charge 0; SMILES Cc1c([N+](=O)[O-])cc([N+](=O)[O-])cc1[N+](=O)[O-]
- glutathione [glutathionate(1−)]: CHEBI:57925; formula C10H16N3O6S, charge -1; SMILES [NH3+][C@@H](CCC(=O)N[C@@H](CS)C(=O)NCC(=O)[O-])C(=O)[O-]
- AH2 [hydrogen donor]: CHEBI:17499; formula H2R, charge 0; SMILES [H]*[H]
Right side:
- S-(2,6-dinitro-4-hydroxylaminotoluyl)glutathione [S-(2,6-dinitro-4-hydroxylaminotoluyl)glutathione (1−)]: CHEBI:231532; formula C17H21N6O11S, charge -1; SMILES [NH3+][C@@H](CCC(=O)N[C@@H](CSCc1c([N+](=O)[O-])cc(NO)cc1[N+](=O)[O-])C(=O)NCC(=O)[O-])C(=O)[O-]
- A [hydrogen acceptor]: CHEBI:13193; formula R, charge 0; SMILES *
- H2O [water]: CHEBI:15377; formula H2O, charge 0; SMILES O
Reaction SMILES (left to right): CC1=C([N+](=O)[O-])C=C([N+](=O)[O-])C=C1[N+](=O)[O-].[NH3+][C@@H](CCC(=O)N[C@@H](CS)C(=O)NCC(=O)[O-])C(=O)[O-].[H]*[H]>>[NH3+][C@@H](CCC(=O)N[C@@H](CSCC1=C([N+](=O)[O-])C=C(NO)C=C1[N+](=O)[O-])C(=O)NCC(=O)[O-])C(=O)[O-].*.[H]O[H]
Status: approved, chemically balanced.

Literature: PMID:24733884
